Pathway figure: Stress responses in S
Paper: Yeast Stress Response
to Synthetic Constructs. Musa Tartik, et al. ACS Synth Biol. 2026 Jan 30;15(2). PMC12930517, F4

Caption: Stress responses in S. cerevisiaeinduced by synthetic constructs and their mitigation strategies. Synthetic constructs, such as plasmids, gene circuits, and engineered pathways, burden yeast cells. These burdens cause metabolic stress from resource diversion, ATP depletion, and activation of Snf1/AMPK. Proteostasis stress encompasses protein misfolding, aggregation, and the activation of the HSR and UPR. Oxidative stress results from excess ROS and redox imbalance, which activates Yap1 and Skn7 signaling. Cell wall and membrane stress arise when membrane changes trigger the CWI pathway. Osmotic stress, from ion and turgor disruptions, activates the HOG pathway. These stress pathways are interconnected, forming the “stressome” network. This maintains homeostasis but diverts resources from growth. Engineering strategies, such as chaperone coexpression, redox balancing, lipid remodeling, optimizing glycerol pathways, and stress-aware circuit design, can reduce these burdens and improve yeast robustness in synthetic biology
